Pathway: isopentenyl diphosphate biosynthesis via mevalonate pathway
Organism: Picrophilus torridus (strain ATCC 700027 / DSM 9790 / JCM 10055 / NBRC 100828 / KAW 2/3)

Class: Isoprenoid biosynthesis

Member: Mevalonate 3,5-bisphosphate decarboxylase, gene PTO0478, UniProt Q6L1T9, EC 4.1.1.110
  (R)-3,5-bisphosphomevalonate + H(+) = isopentenyl phosphate + CO2 + phosphate [RHEA:56500] PMID:28004831
  Evidence for the pathway: curator inference (PMID:28004831)
Member: Mevalonate-3-kinase, gene PTO1356, UniProt Q6KZB1, EC 2.7.1.185
  (R)-mevalonate + ATP = (R)-3-phosphomevalonate + ADP + H(+) [RHEA:42884] PMID:25636853
  Function: Catalyzes the phosphorylation of mevalonate (MVA) to yield mevalonate-3-phosphate. Functions in an alternative mevalonate pathway, which passes through mevalonate 3-phosphate rather than mevalonate 5-phosphate. Also able to catalyze the formation of isobutene via the conversion of 3-hydroxyisovalerate (3-HIV) to an unstable 3-phosphate intermediate that undergoes a spontaneous decarboxylation.
  Evidence for the pathway: curator inference (PMID:25636853)
